H+ (part 4 of 9)
KEGG compound C00080

Reactions
* Delphinidin + Succinate + CO2 + 2 H2O <=> Leucodelphinidin + 2-Oxoglutarate + Oxygen + H+ (R05037, EC 1.14.20.4)
* Leucodelphinidin + NADP+ <=> Dihydromyricetin + NADPH + H+ (R05038, EC 1.1.1.219)
* (3Z)-Phycocyanobilin + Acceptor <=> (3Z)-Phytochromobilin + Reduced acceptor + 2 H+ (R05040)
* N-Succinyl-L-glutamate 5-semialdehyde + NAD+ + H2O <=> N-Succinyl-L-glutamate + NADH + H+ (R05049, EC 1.2.1.71)
* N4-Acetylaminobutanal + NAD+ + H2O <=> 4-Acetamidobutanoate + NADH + H+ (R05050, EC 1.2.1.3)
* L-erythro-4-Hydroxyglutamate + NADH + H+ <=> L-4-Hydroxyglutamate semialdehyde + NAD+ + H2O (R05051, EC 1.2.1.88)
* 2-Propyn-1-ol + 2 Ferricytochrome c <=> 2-Propynal + 2 Ferrocytochrome c + 2 H+ (R05062, EC 1.1.2.8)
* (S)-3-Hydroxyisobutyrate + NAD+ <=> (S)-Methylmalonate semialdehyde + NADH + H+ (R05066, EC 1.1.1.31, 1.1.1.35)
* (R)-2,3-Dihydroxy-3-methylpentanoate + NADP+ <=> (R)-3-Hydroxy-3-methyl-2-oxopentanoate + NADPH + H+ (R05068, EC 1.1.1.86)
* Thiosulfate + Dithioerythritol + H+ <=> Sulfite + Hydrogen sulfide + 4,5-cis-Dihydroxy-1,2-dithiacyclohexane (R05072, EC 2.8.1.5)
* Isopyridoxal + NAD+ <=> 5-Pyridoxolactone + NADH + H+ (R05084, EC 1.1.1.416)
* Adipate semialdehyde + NADP+ + H2O <=> Adipate + NADPH + H+ (R05099, EC 1.2.1.4, 1.2.1.63)
* Cytochrome P-450 oxidized form + NADPH <=> Cytochrome P-450 reduced form + NADP+ + H+ (R05102, EC 1.6.2.4)
* 3-Butyn-1-al + NAD+ + H2O <=> 3-Butynoate + NADH + H+ (R05119)
* Codeine + NADP+ <=> Codeinone + NADPH + H+ (R05124, EC 1.1.1.247)
* Terephthalate + Oxygen + NADH + H+ <=> (3S,4R)-3,4-Dihydroxycyclohexa-1,5-diene-1,4-dicarboxylate + NAD+ (R05148, EC 1.14.12.15)
* Precorrin 6Y + NADP+ <=> Precorrin 6X + NADPH + H+ (R05150, EC 1.3.1.54)
* 4-Hydroxyquinoline + Oxygen + NADH + H+ <=> Quinoline-3,4-diol + NAD+ + H2O (R05154, EC 1.14.13.62)
* 2-Aminobenzenesulfonate + Oxygen + NADH + H+ <=> 3-Sulfocatechol + Ammonia + NAD+ (R05156, EC 1.14.12.14)
* Quinolin-2-ol + Oxygen + NADH + H+ <=> 2,5,6-Trihydroxy-5,6-dihydroquinoline + NAD+ (R05157, EC 1.14.12.16)
* Quinolin-2-ol + Oxygen + NADH + H+ <=> Quinolin-2,8-diol + NAD+ + H2O (R05158, EC 1.14.13.61)
* 3 S-Adenosyl-L-methionine + [Ribulose-1,5-bisphosphate carboxylase]-L-lysine + H+ <=> 3 S-Adenosyl-L-homocysteine + [Ribulose-1,5-bisphosphate carboxylase]-N6,N6,N6-trimethyl-L-lysine (R05179, EC 2.1.1.127)
* 2 S-Adenosyl-L-methionine + 2 [Methionine synthase]-cob(II)alamin + NADPH + H+ <=> 2 [Methionine synthase]-methylcob(III)alamin + 2 S-Adenosyl-L-homocysteine + NADP+ (R05182, EC 1.16.1.8)
* 16 ATP + Nitrogen + 8 Reduced ferredoxin + 8 H+ + 16 H2O <=> 16 Orthophosphate + 16 ADP + 8 Oxidized ferredoxin + 2 Ammonia + Hydrogen (R05185, EC 1.18.6.1)
* Acetyl-CoA + n Malonyl-CoA + 2n NADPH + 2n H+ <=> Long-chain fatty acid + n CO2 + 2n NADP+ + (n+1) CoA + n H2O (R05188, EC 2.3.1.85)
* Acyl-CoA + n Methylmalonyl-CoA + 2n NADPH + 2n H+ + Acyl-carrier protein <=> Multi-methyl-branched acyl-[acp] + (n+1) CoA + n CO2 + 2n NADP+ + n H2O (R05189, EC 2.3.1.111, 2.3.1.252)
* Acetyl-CoA + n Malonyl-CoA + 2n NADPH + 4n H+ <=> Long-chain acyl-CoA + n CoA + n CO2 + 2n NADP+ + n H2O (R05190, EC 2.3.1.86)
* Ethanol + 2 Ferricytochrome c <=> 2 Ferrocytochrome c + Acetaldehyde + 2 H+ (R05198, EC 1.1.2.8)
* Precorrin 3A + Oxygen + NADH + H+ <=> Precorrin 3B + NAD+ + H2O (R05217, EC 1.14.13.83)
* 2 Cob(II)yrinate a,c diamide + Reduced FMN <=> 2 Cob(I)yrinate a,c diamide + FMN + 2 H+ (R05218, EC 1.16.8.-)
* Hydrogenobyrinate a,c diamide + Cobalt ion + ATP + H2O <=> Cob(II)yrinate a,c diamide + Orthophosphate + ADP + H+ (R05227, EC 6.6.1.2)
* 6-Hydroxyhexanoic acid + NADP+ <=> Adipate semialdehyde + NADPH + H+ (R05231, EC 1.1.1.2)
* p-Cumic alcohol + NAD+ <=> 4-Isopropylbenzaldehyde + NADH + H+ (R05232)
* trans-3-Chloro-2-propene-1-ol + NAD+ <=> trans-3-Chloroallyl aldehyde + NADH + H+ (R05233, EC 1.1.1.1)
* cis-3-Chloro-2-propene-1-ol + NAD+ <=> cis-3-Chloroallyl aldehyde + NADH + H+ (R05234, EC 1.1.1.1)
* 4-Isopropylbenzaldehyde + NAD+ + H2O <=> p-Cumate + NADH + H+ (R05235, EC 1.2.1.29)
* cis,cis-4-Hydroxymuconic semialdehyde + NAD+ + H2O <=> 2-Maleylacetate + NADH + H+ (R05236, EC 1.2.1.61)
* trans-3-Chloroallyl aldehyde + H2O <=> trans-3-Chloroacrylic acid + 2 H+ (R05237, EC 1.2.1.3)
* cis-3-Chloroallyl aldehyde + H2O <=> cis-3-Chloroacrylic acid + 2 H+ (R05238, EC 1.2.1.3)
* cis-2,3-Dihydro-2,3-dihydroxybiphenyl + NAD+ <=> Biphenyl-2,3-diol + NADH + H+ (R05239, EC 1.3.1.56)
* cis-2,3-Dihydroxy-2,3-dihydro-p-cumate + NAD+ <=> 2,3-Dihydroxy-p-cumate + NADH + H+ (R05240, EC 1.3.1.58)
* cis-2,3-Dihydro-2,3-dihydroxy-4'-chlorobiphenyl + NAD+ <=> 2,3-Dihydroxy-4'-chlorobiphenyl + NADH + H+ (R05241, EC 1.3.1.56)
* 2,5-Dichloro-2,5-cyclohexadiene-1,4-diol + NAD+ <=> 2,5-Dichlorohydroquinone + NADH + H+ (R05243, EC 1.3.1.-)
* p-Benzoquinone + NADPH + H+ <=> Hydroquinone + NADP+ (R05244, EC 1.6.5.6)
* p-Cumate + Oxygen + NADH + H+ <=> cis-2,3-Dihydroxy-2,3-dihydro-p-cumate + NAD+ (R05247, EC 1.14.12.25)
* Resorcinol + Oxygen + NADPH + H+ <=> Benzene-1,2,4-triol + NADP+ + H2O (R05249, EC 1.14.13.219)
* 1,2,3-Trihydroxybenzene + NADP+ + H2O <=> Resorcinol + Oxygen + NADPH + H+ (R05250)
* 2,2-Bis(4'-chlorophenyl)ethanol + H2O <=> Bis(4'-chlorophenyl)acetate + 4 H+ (R05251)
* 1-Chloro-2,2-bis(4'-chlorophenyl)ethylene + Reduced acceptor + 2 H+ <=> 1-Chloro-2,2-bis(4'-chlorophenyl)ethane + Acceptor (R05255)
* p-Benzoquinone + Nitrite + NADP+ + H2O <=> 4-Nitrophenol + Oxygen + NADPH + H+ (R05258, EC 1.14.13.167)
* 4-Chlorobiphenyl + Oxygen + NADH + H+ <=> cis-2,3-Dihydro-2,3-dihydroxy-4'-chlorobiphenyl + NAD+ (R05261, EC 1.14.12.18)
* 4-Chlorobiphenyl + Oxygen + NADPH + H+ <=> cis-2,3-Dihydro-2,3-dihydroxy-4'-chlorobiphenyl + NADP+ (R05262, EC 1.14.12.18)
* Biphenyl + Oxygen + NADH + H+ <=> cis-2,3-Dihydro-2,3-dihydroxybiphenyl + NAD+ (R05263, EC 1.14.12.18)
* Biphenyl + Oxygen + NADPH + H+ <=> cis-2,3-Dihydro-2,3-dihydroxybiphenyl + NADP+ (R05264, EC 1.14.12.18)
* 4-Nitrocatechol + Oxygen + 3 H+ <=> Benzene-1,2,4-triol + Nitrite + H2O (R05265, EC 1.14.-.-)
* p-Cymene + Oxygen + 2 Reduced ferredoxin + 2 H+ <=> p-Cumic alcohol + 2 Oxidized ferredoxin + H2O (R05266, EC 1.14.15.25)
* 1,1-Dichloro-2,2-bis(4-chlorophenyl)ethylene + H+ <=> 1-Chloro-2,2-bis(4'-chlorophenyl)ethylene + Cl- (R05268)
* 6-Deoxyerythronolide B + 2 Reduced ferredoxin + 2 H+ + Oxygen <=> Erythronolide B + 2 Oxidized ferredoxin + H2O (R05270, EC 1.14.15.35)
* 4-Sulfobenzyl alcohol + NAD+ <=> 4-Sulfobenzaldehyde + NADH + H+ (R05271, EC 1.1.1.257)
* 4-Sulfobenzaldehyde + NAD+ + H2O <=> 4-Sulfobenzoate + NADH + H+ (R05272, EC 1.2.1.62)
* Vanillate + NAD+ + H2O <=> 4-Hydroxy-3-methoxy-benzaldehyde + Oxygen + NADH + H+ (R05273, EC 1.2.3.9)
* Vanillate + Oxygen + NADH + H+ <=> 3,4-Dihydroxybenzoate + NAD+ + H2O + Formaldehyde (R05274, EC 1.14.13.82)
* cis-4,5-Dihydroxycyclohexa-1(6),2-diene-1,2-dicarboxylate + NAD+ <=> 4,5-Dihydroxyphthalate + NADH + H+ (R05275, EC 1.3.1.64)
* 4-Chlorobenzoyl-CoA + Hydrochloric acid + NADP+ <=> 2,4-Dichlorobenzoyl-CoA + NADPH + H+ (R05276, EC 1.21.1.2)
* 4-Aminobenzenesulfonate + 4-Aminobenzoate <=> 4-Carboxy-4'-sulfoazobenzene + 4 H+ (R05277, EC 1.7.1.-)
* 4-Aminobenzenesulfonate + Oxygen + 2 H+ <=> 4-Sulfocatechol + Ammonia (R05279, EC 1.14.12.-)
* 3,4-Dihydroxybenzoate + Ammonia <=> 4-Aminobenzoate + Oxygen + 2 H+ (R05280, EC 1.14.12.-)
* Toluene-4-sulfonate + Oxygen + NADH + H+ <=> 4-Sulfobenzyl alcohol + NAD+ + H2O (R05281, EC 1.14.13.-)
* 4-Methylbenzyl alcohol + NAD+ <=> p-Tolualdehyde + NADH + H+ (R05282, EC 1.1.1.90)
* 6-Hydroxyhexanoic acid + NAD+ <=> Adipate semialdehyde + NADH + H+ (R05283, EC 1.1.1.258)
* 2-Chloroethanol + 2 Ferricytochrome c <=> Chloroacetaldehyde + 2 Ferrocytochrome c + 2 H+ (R05285, EC 1.1.2.8)
* Chloroacetaldehyde + NAD+ + H2O <=> Chloroacetic acid + NADH + H+ (R05286, EC 1.2.1.3)
* p-Xylene + Oxygen + 2 Reduced ferredoxin + 2 H+ <=> 4-Methylbenzyl alcohol + 2 Oxidized ferredoxin + H2O (R05288, EC 1.14.15.26)
* p-Tolualdehyde + NADP+ + H2O <=> Toluate + NADPH + H+ (R05289, EC 1.2.1.28, 1.2.1.7)
* Toluate + Oxygen + NADH + H+ <=> cis-1,2-Dihydroxy-4-methylcyclohexa-3,5-diene-1-carboxylate + NAD+ (R05290, EC 1.14.12.-)
* Toluate + Oxygen + NADPH + H+ <=> cis-1,2-Dihydroxy-4-methylcyclohexa-3,5-diene-1-carboxylate + NADP+ (R05291, EC 1.14.12.-)
* cis-1,2-Dihydroxy-4-methylcyclohexa-3,5-diene-1-carboxylate + NAD+ <=> 4-Methylcatechol + CO2 + NADH + H+ (R05292, EC 1.3.1.67)
* cis-1,2-Dihydroxy-4-methylcyclohexa-3,5-diene-1-carboxylate + NADP+ <=> 4-Methylcatechol + CO2 + NADPH + H+ (R05293, EC 1.3.1.67)
* Toluene-4-sulfonate + Oxygen + NADH + H+ <=> 4-Methylcatechol + Sulfite + NAD+ (R05294, EC 1.14.12.14, 1.14.12.-)
* 3-Hydroxypimeloyl-CoA + NAD+ <=> 3-Oxopimeloyl-CoA + NADH + H+ (R05305, EC 1.1.1.259, 1.1.1.35)
* Formaldehyde + Mycothiol + NAD+ <=> S-Formylmycothiol + NADH + H+ (R05307, EC 1.2.1.-)
* Dihydrophloroglucinol + NADP+ <=> Phloroglucinol + NADPH + H+ (R05308, EC 1.3.1.57)
* 1,6-Dihydroxy-5-methylcyclohexa-2,4-dienecarboxylate + NAD+ <=> 2,3-Dihydroxytoluene + CO2 + NADH + H+ (R05309, EC 1.3.1.-)
* cis-1,2-Dihydroxy-1,2-dihydrodibenzothiophene + NAD+ <=> 1,2-Dihydroxydibenzothiophene + NADH + H+ (R05310, EC 1.3.1.60)
* Pimeloyl-CoA + NAD+ <=> 6-Carboxyhex-2-enoyl-CoA + NADH + H+ (R05311, EC 1.3.1.62)
* 5,6-Dihydroxy-3-methyl-2-oxo-1,2,5,6-tetrahydroquinoline + NAD+ <=> 5,6-Dihydroxy-3-methyl-2-oxo-1,2-dihydroquinoline + NADH + H+ (R05312, EC 1.3.1.65)
* cis-1,2-Dihydro-3-ethylcatechol + NAD+ <=> 3-Ethylcatechol + NADH + H+ (R05313, EC 1.3.1.66)
* 1,2-Dihydroxy-6-methylcyclohexa-3,5-dienecarboxylate + NAD+ <=> 2,3-Dihydroxytoluene + NADH + CO2 + H+ (R05314, EC 1.3.1.68)
* (1S,3R,4S)-3,4-Dihydroxycyclohexane-1-carboxylate + NAD+ <=> (1S,4S)-4-Hydroxy-3-oxocyclohexane-1-carboxylate + NADH + H+ (R05315, EC 1.1.1.166)
* Tetradecanoyl-CoA + NADH + Oxygen + H+ <=> (E)-11-Tetradecenoyl-CoA + NAD+ + 2 H2O (R05321)
* Tetradecanoyl-CoA + NADH + Oxygen + H+ <=> (Z)-11-Tetradecenoyl-CoA + NAD+ + 2 H2O (R05322)
* 3-Methylbenzyl alcohol + NAD+ <=> 3-Methylbenzaldehyde + NADH + H+ (R05347, EC 1.1.1.90)
* 2-Methylbenzyl alcohol + NAD+ <=> 2-Methylbenzaldehyde + NADH + H+ (R05348, EC 1.1.1.90)
* Fluoren-9-ol + NAD+ <=> Fluoren-9-one + NADH + H+ (R05349, EC 1.1.1.256)
* Fluoren-9-ol + NADP+ <=> Fluoren-9-one + NADPH + H+ (R05350, EC 1.1.1.256)
* Ethylene oxide + CoA + NAD+ <=> Acetyl-CoA + NADH + H+ (R05351, EC 1.1.1.-)
* (S)-1-Phenylethanol + NAD+ <=> Acetophenone + NADH + H+ (R05352, EC 1.1.1.311)
* 2-Hydroxy-5-methyl-cis,cis-muconic semialdehyde + NAD+ + H2O <=> 2-Hydroxy-5-methyl-cis,cis-muconate + NADH + H+ (R05353, EC 1.2.1.85)
* Styrene-cis-2,3-dihydrodiol + NAD+ <=> 3-Vinylcatechol + NADH + H+ (R05354, EC 1.3.1.19)
* cis-2,3-Dihydrodiol 1,1,1-trichloro-2,2-bis(4'-chlorophenyl)ethane + NAD+ <=> 2,3-Dihydroxy-1,1,1-trichloro-2,2-bis(4'-chlorophenyl)ethane + NADH + H+ (R05395, EC 1.3.1.-)
* cis-2,3-Dihydrodiol 1,1,1-trichloro-2,2-bis(4'-chlorophenyl)ethane + NADP+ <=> 2,3-Dihydroxy-1,1,1-trichloro-2,2-bis(4'-chlorophenyl)ethane + NADPH + H+ (R05396, EC 1.3.1.-)
* 3,6-Dichloro-cis-1,2-dihydroxycyclohexa-3,5-diene + NAD+ <=> 3,6-Dichlorocatechol + NADH + H+ (R05397, EC 1.3.1.119)
* 1-Chloro-2,2-bis(4'-chlorophenyl)ethylene + 2 H+ + 2 e- <=> 1-Chloro-2,2-bis(4'-chlorophenyl)ethane (R05398, EC 1.3.-.-)
* 2-Hydroxy-1,4-benzoquinone + NADH + H+ <=> Benzene-1,2,4-triol + NAD+ (R05399, EC 1.6.5.7)
* Nitrosobenzene + NADPH + H+ <=> Hydroxylaminobenzene + NADP+ (R05400, EC 1.7.1.16)
* Nitrobenzene + NADPH + H+ <=> Nitrosobenzene + NADP+ + H2O (R05401, EC 1.7.1.16)
* Carbazole + Oxygen + NADH + H+ <=> 2'-Aminobiphenyl-2,3-diol + NAD+ (R05414, EC 1.14.12.22)
* 3-Ethylcatechol + Oxygen <=> 2-Hydroxy-6-oxo-octa-2,4-dienoate + H+ (R05416, EC 1.13.11.-)
* Styrene + Oxygen + NADH + H+ <=> Styrene-cis-2,3-dihydrodiol + NAD+ (R05417, EC 1.14.12.-)
* 2,4,5-Trichlorophenoxyacetic acid + Oxygen + NADH + H+ <=> 2,4,5-Trichlorophenol + Glyoxylate + NAD+ + H2O (R05418, EC 1.14.13.-)
* 4-Sulfolactone + H2O <=> HSO3- + 2-Maleylacetate + H+ (R05420, EC 3.1.1.92)
* Fluorene + Oxygen + NADH + H+ <=> Fluoren-9-ol + NAD+ + H2O (R05422, EC 1.14.12.12, 1.14.12.-)
* Fluorene + Oxygen + NADH + H+ <=> (+)-(3S,4R)-cis-3,4-Dihydroxy-3,4-dihydrofluorene + NAD+ (R05423, EC 1.14.12.12)
* Ethylbenzene <=> Styrene + 2 H+ (R05424, EC 1.14.12.12)
* Ethylbenzene + Oxygen + NADH + H+ <=> (S)-1-Phenylethanol + NAD+ + H2O (R05425, EC 1.14.12.12)
* (S)-1-Phenylethanol + Oxygen + NADH + H+ <=> Acetophenone + NAD+ + 2 H2O (R05426, EC 1.14.12.12)
* o-Toluate + Oxygen + NADH + H+ <=> 1,2-Dihydroxy-6-methylcyclohexa-3,5-dienecarboxylate + NAD+ (R05428, EC 1.14.12.-)
* 1,4-Dichlorobenzene + Oxygen + NADH + H+ <=> 3,6-Dichloro-cis-1,2-dihydroxycyclohexa-3,5-diene + NAD+ (R05429, EC 1.14.12.26)
* 2 Indanone + Oxygen + 2 NADH + 2 H+ <=> 2 Dihydrocoumarin + 2 NAD+ (R05430, EC 1.14.12.-)
* 2 Indanone + Oxygen + 2 NADH + 2 H+ <=> 2 3-Hydroxy-1-indanone + 2 NAD+ (R05431, EC 1.14.12.-)
* 2 Indanone + Oxygen + 2 NADPH + 2 H+ <=> 2 Dihydrocoumarin + 2 NADP+ (R05432, EC 1.14.12.-)
* 2 Indanone + Oxygen + 2 NADPH + 2 H+ <=> 2 3-Hydroxy-1-indanone + 2 NADP+ (R05433, EC 1.14.12.-)
* Dibenzofuran + Oxygen + NADH + H+ <=> 2,2',3-Trihydroxybiphenyl + NAD+ (R05434, EC 1.14.12.-)
* 2 2-Indanone + Oxygen + 2 NADH + 2 H+ <=> 2 3-Isochromanone + 2 NAD+ (R05437, EC 1.14.12.-)
* 2 2-Indanone + Oxygen + 2 NADPH + 2 H+ <=> 2 3-Isochromanone + 2 NADP+ (R05438, EC 1.14.12.-)
* Dibenzo-p-dioxin + Oxygen + NADH + H+ <=> 2,2',3-Trihydroxydiphenylether + NAD+ (R05439, EC 1.14.12.-)
* Ethylbenzene + Oxygen + NADH + H+ <=> cis-1,2-Dihydro-3-ethylcatechol + NAD+ (R05440, EC 1.14.12.-)
* 4-Chlorophenol + Oxygen + NADPH + H+ <=> 4-Chlorocatechol + NADP+ + H2O (R05441, EC 1.14.13.20)
* o-Xylene + Oxygen + 2 Reduced ferredoxin + 2 H+ <=> 2-Methylbenzyl alcohol + 2 Oxidized ferredoxin + H2O (R05442, EC 1.14.15.26)
* m-Xylene + Oxygen + 2 Reduced ferredoxin + 2 H+ <=> 3-Methylbenzyl alcohol + 2 Oxidized ferredoxin + H2O (R05443, EC 1.14.15.26)
* Ethylene + Oxygen + NADH + H+ <=> Ethylene oxide + NAD+ + H2O (R05444, EC 1.14.13.69)
* 2,6-Dichlorophenol + Oxygen + NADH + H+ <=> 2,6-Dichlorohydroquinone + NAD+ + H2O (R05448, EC 1.14.13.-)
* 2-Hydroxyphenylacetate + Oxygen + NADH + H+ <=> Homogentisate + NAD+ + H2O (R05450, EC 1.14.13.-)
* 2 ATP + Acetophenone + HCO3- + H2O + H+ <=> 2 ADP + 2 Orthophosphate + 3-Oxo-3-phenylpropanoate (R05453, EC 6.4.1.8)
* 4-Hydroxy-6-methylpretetramide + NADPH + Oxygen + H+ <=> 4-Keto-anhydrotetracycline + NADP+ + H2O (R05462, EC 1.14.13.233)
* 6-Methylpretetramide + NADPH + Oxygen + H+ <=> 4-Hydroxy-6-methylpretetramide + NADP+ + H2O (R05463, EC 1.14.13.232)
* Clavulanate-9-aldehyde + NADPH + H+ <=> Clavulanic acid + NADP+ (R05471)
* 1,1-Dichloro-2,2-bis(4-chlorophenyl)ethylene + NADH + H+ + Oxygen <=> cis-3-[2,2-Dichloro-1-(4-chlorophenyl)vinyl]-6-chlorocyclohexa-3,5-diene-1,2-diol + NAD+ (R05475, EC 1.14.12.-)
* Hydroquinone + Nitrite + 7 H+ + 6 e- <=> 4-Hydroxyaniline + 3 H2O (R05482)
* Ethylbenzene + H2O <=> 1-Phenylethanol + 2 H+ (R05495, EC 1.17.-.-)
* Acetylene + Reduced ferredoxin + 2 H+ + ATP + H2O <=> Ethylene + Oxidized ferredoxin + ADP + Orthophosphate (R05496, EC 1.18.6.1)
* Vinyl chloride + 2 H+ <=> Ethylene + Hydrochloric acid (R05498, EC 1.97.1.-)
* Tetrachloroethene + 2 H+ <=> Trichloroethene + Hydrochloric acid (R05499, EC 1.21.99.5)
* Trichloroethene + 2 H+ <=> trans-1,2-Dichloroethene + Hydrochloric acid (R05500, EC 1.21.99.5)
* Trichloroethene + 2 H+ <=> cis-1,2-Dichloroethene + Hydrochloric acid (R05501, EC 1.21.99.5)
* trans-1,2-Dichloroethene + 2 H+ <=> Vinyl chloride + Hydrochloric acid (R05502, EC 1.97.1.-)
* cis-1,2-Dichloroethene + 2 H+ <=> Vinyl chloride + Hydrochloric acid (R05503, EC 1.97.1.-)
* 5-Chloro-2-hydroxymuconic semialdehyde + H+ <=> 2-Hydroxymuconate semialdehyde + Cl- (R05504, EC 1.97.1.-)
* 2,4-Dichlorophenoxyacetate + H+ + 2 e- <=> 4-Chlorophenoxyacetate + Cl- (R05505, EC 1.97.1.-)
* Streptomycin 6-phosphate + NADH + H+ <=> Dihydrostreptomycin 6-phosphate + NAD+ (R05515)
* Erythromycin B + NADPH + H+ + Oxygen <=> Erythromycin + NADP+ + H2O (R05521, EC 1.14.13.154)
* Erythromycin D + NADPH + H+ + Oxygen <=> Erythromycin C + NADP+ + H2O (R05522, EC 1.14.13.154)
* dTDP-3,4-dioxo-2,6-dideoxy-D-glucose + NADPH + H+ <=> dTDP-4-oxo-2,6-dideoxy-D-glucose + NADP+ (R05526, EC 1.1.1.384)
* 5,6-Dichloro-1,3-cyclohexadiene <=> Chlorobenzene + Cl- + H+ (R05535)
* 3-(2-Hydroxyphenyl)propanoate + ATP + CoA + FAD + NAD+ <=> Salicylate + AMP + Diphosphate + FADH2 + Acetyl-CoA + NADH + H+ (R05537)
* Fluorene + Oxygen + 2 H+ <=> 3,4-Dihydroxyfluorene (R05541)
* Fluorene + Oxygen + 2 H+ <=> 1,2-Dihydroxyfluorene (R05542)
* 1-Formyl-2-indanone + H2O <=> 2-Indanone + CO2 + 2 H+ + 2 e- (R05545)
* Galactitol 1-phosphate + NAD+ <=> D-Tagatose 6-phosphate + NADH + H+ (R05571, EC 1.1.1.251)
* (2S)-[(R)-Hydroxy(phenyl)methyl]succinyl-CoA + NAD+ <=> (S)-2-Benzoylsuccinyl-CoA + NADH + H+ (R05575, EC 1.1.1.429)
* 3-Hydroxybutanoyl-CoA + NADP+ <=> Acetoacetyl-CoA + NADPH + H+ (R05576, EC 1.1.1.157)
* 6-Hydroxycyclohex-1-ene-1-carbonyl-CoA + NAD+ <=> 6-Oxocyclohex-1-ene-1-carbonyl-CoA + NADH + H+ (R05581, EC 1.1.1.368)
* 2-Hydroxycyclohexane-1-carbonyl-CoA + NAD+ <=> 2-Oxocyclohexane-1-carbonyl-CoA + NADH + H+ (R05582, EC 1.1.1.-)
* Anthraniloyl-CoA + 2 H+ <=> Benzoyl-CoA + Ammonia (R05585, EC 1.4.-.-)
* D-Arabitol + NAD+ <=> D-Xylulose + NADH + H+ (R05604, EC 1.1.1.11)
* Sorbitol 6-phosphate + NAD+ <=> beta-D-Fructose 6-phosphate + NADH + H+ (R05607, EC 1.1.1.140)
* Benzoate + NADH + H+ + Oxygen <=> (1R,6S)-1,6-Dihydroxycyclohexa-2,4-diene-1-carboxylate + NAD+ (R05621, EC 1.14.12.10)
* Benzoate + NADPH + H+ + Oxygen <=> (1R,6S)-1,6-Dihydroxycyclohexa-2,4-diene-1-carboxylate + NADP+ (R05622, EC 1.14.12.10)
* Trimethylamine + NADPH + H+ + Oxygen <=> Trimethylamine N-oxide + NADP+ + H2O (R05623, EC 1.14.13.148)
* 1-Hydroxy-2-naphthoate + NADH + H+ + Oxygen <=> Naphthalene-1,2-diol + CO2 + NAD+ + H2O (R05632, EC 1.14.13.1, 1.14.13.135)
* 14-Demethyllanosterol + NADP+ <=> 4,4-Dimethyl-5alpha-cholesta-8,14,24-trien-3beta-ol + NADPH + H+ (R05639, EC 1.3.1.70)
* Ergosterol + NADP+ <=> Ergosta-5,7,22,24(28)-tetraen-3beta-ol + NADPH + H+ (R05641, EC 1.3.1.71)
* 2-Carboxybenzaldehyde + NAD+ + H2O <=> Phthalate + NADH + H+ (R05643, EC 1.2.1.78)
* 1-Hydroxy-2-naphthaldehyde + NAD+ + H2O <=> 1-Hydroxy-2-naphthoate + NADH + H+ (R05649, EC 1.2.1.-)
* Phenanthrene + Oxygen + NADH + H+ <=> Phenanthrene-9,10-oxide + H2O + NAD+ (R05653, EC 1.14.13.-)
* Phenanthrene + Oxygen + NADH + H+ <=> Phenanthrene-1,2-oxide + H2O + NAD+ (R05654, EC 1.14.13.-)
* Phenanthrene + Oxygen + NADH + H+ <=> 1-Phenanthrol + H2O + NAD+ (R05655, EC 1.14.13.-)
* 2-Methylbenzaldehyde + NADP+ + H2O <=> o-Toluate + NADPH + H+ (R05663, EC 1.2.1.28, 1.2.1.7)
* 3-Methylbenzaldehyde + NADP+ + H2O <=> m-Methylbenzoate + NADPH + H+ (R05664, EC 1.2.1.28, 1.2.1.7)
* m-Methylbenzoate + NADH + Oxygen + H+ <=> 1,6-Dihydroxy-5-methylcyclohexa-2,4-dienecarboxylate + NAD+ (R05665, EC 1.14.12.-)
* Toluene + NADH + H+ + Oxygen <=> 4-Cresol + NAD+ + H2O (R05666, EC 1.14.13.236)
* ATP + NAD+ <=> 3'-Keto-3'-deoxy-ATP + NADH + H+ (R05668, EC 1.-.-.-)
* Sulcatol + NAD+ <=> Sulcatone + NADH + H+ (R05678, EC 1.1.1.260)
* sn-Glycerol 1-phosphate + NAD+ <=> Glycerone phosphate + NADH + H+ (R05679, EC 1.1.1.261)
* sn-Glycerol 1-phosphate + NADP+ <=> Glycerone phosphate + NADPH + H+ (R05680, EC 1.1.1.261)
* O-Phospho-4-hydroxy-L-threonine + NAD+ <=> 2-Amino-3-oxo-4-phosphonooxybutyrate + NADH + H+ (R05681, EC 1.1.1.262)
* 1,5-Anhydro-D-glucitol + NADP+ <=> 1,5-Anhydro-D-fructose + NADPH + H+ (R05682, EC 1.1.1.263)
* L-Idonate + NAD+ <=> 5-Dehydro-D-gluconate + NADH + H+ (R05683, EC 1.1.1.264, 1.1.1.366)
* L-Idonate + NADP+ <=> 5-Dehydro-D-gluconate + NADPH + H+ (R05684, EC 1.1.1.264)
* 3-Methylbutanol + NAD+ <=> 3-Methylbutanal + NADH + H+ (R05685, EC 1.1.1.265)
* 3-Methylbutanol + NADP+ <=> 3-Methylbutanal + NADPH + H+ (R05686, EC 1.1.1.265)
* dTDP-D-fucose + NADP+ <=> dTDP-4-oxo-6-deoxy-D-glucose + NADPH + H+ (R05687, EC 1.1.1.266)
* 2-C-Methyl-D-erythritol 4-phosphate + NADP+ <=> 1-Deoxy-D-xylulose 5-phosphate + NADPH + H+ (R05688, EC 1.1.1.267)
* (R)-2-Hydroxypropyl-CoM + NAD+ <=> 2-Oxopropyl-CoM + NADH + H+ (R05689, EC 1.1.1.268)
* (S)-2-Hydroxypropyl-CoM + NAD+ <=> 2-Oxopropyl-CoM + NADH + H+ (R05690, EC 1.1.1.269)
* Lophenol + NADP+ <=> 4alpha-Methyl-5alpha-cholest-7-en-3-one + NADPH + H+ (R05691, EC 1.1.1.270)
* GDP-L-fucose + NADP+ <=> GDP-4-dehydro-6-deoxy-D-mannose + NADPH + H+ (R05692, EC 1.1.1.271)
* (S)-3-Sulfolactate + NAD+ <=> 3-Sulfopyruvate + NADH + H+ (R05693, EC 1.1.1.310)
* (S)-3-Sulfolactate + NADP+ <=> 3-Sulfopyruvate + NADPH + H+ (R05694)
* 4-Hydroxy-3-methoxy-benzaldehyde + NAD+ + H2O <=> Vanillate + NADH + H+ (R05699, EC 1.2.1.67)
* Coniferyl aldehyde + H2O + NAD+ <=> Ferulate + NADH + H+ (R05700, EC 1.2.1.68)
* Coniferyl aldehyde + H2O + NADP+ <=> Ferulate + NADPH + H+ (R05701, EC 1.2.1.68)
* Dihydrozeatin + NADP+ <=> Zeatin + NADPH + H+ (R05702, EC 1.3.1.69)
* Lathosterol + NADP+ <=> 5alpha-Cholesta-7,24-dien-3beta-ol + NADPH + H+ (R05703, EC 1.3.1.72)
* Reduced FMN + NAD+ <=> FMN + NADH + H+ (R05705, EC 1.5.1.36, 1.5.1.39)
* Reduced FMN + NADP+ <=> FMN + NADPH + H+ (R05706, EC 1.5.1.38, 1.5.1.39)
* Reduced riboflavin + NADP+ <=> Riboflavin + NADPH + H+ (R05707, EC 1.5.1.30, 1.5.1.41)
* N,N-Dimethyl-1,4-phenylenediamine + Aniline + 2 NADP+ <=> para-(Dimethylamino)azobenzene + 2 NADPH + 2 H+ (R05711, EC 1.7.1.6)
* Ammonia + 2 H2O + 6 Ferricytochrome c <=> Nitrite + 6 Ferrocytochrome c + 6 H+ (R05712, EC 1.7.2.2)
* Coenzyme M + Acetoacetate + NADP+ <=> 2-Oxopropyl-CoM + CO2 + NADPH + H+ (R05713, EC 1.8.1.5)
* CoA + Glutathione + NADP+ <=> CoA-glutathione + NADPH + H+ (R05714, EC 1.8.1.10)
* 2 Mycothiol + NAD+ <=> Mycothione + NADH + H+ (R05715, EC 1.8.1.15)
* 2 Mycothiol + NADP+ <=> Mycothione + NADPH + H+ (R05716, EC 1.8.1.15)
* 2 Nitric oxide + 2 Oxygen + NADH + H+ <=> 2 Nitrate + NAD+ (R05724, EC 1.14.12.17)
* 2 Nitric oxide + 2 Oxygen + NADPH + H+ <=> 2 Nitrate + NADP+ (R05725, EC 1.14.12.17)
* Propylene + NADH + H+ + Oxygen <=> (2R)-1,2-Epoxypropane + NAD+ + H2O (R05729, EC 1.14.13.69)
* Propylene + NADH + H+ + Oxygen <=> (S)-1,2-Epoxypropane + NAD+ + H2O (R05730, EC 1.14.13.69)
* 4alpha-Hydroxymethyl-4beta-methyl-5alpha-cholest-7-en-3beta-ol + 2 Ferrocytochrome b5 + Oxygen + 2 H+ <=> 3beta-Hydroxy-4beta-methyl-5alpha-cholest-7-ene-4alpha-carbaldehyde + 2 Ferricytochrome b5 + 2 H2O (R05733, EC 1.14.18.9)
* 3beta-Hydroxy-4beta-methyl-5alpha-cholest-7-ene-4alpha-carbaldehyde + 2 Ferrocytochrome b5 + Oxygen + 2 H+ <=> 3beta-Hydroxy-4beta-methyl-5alpha-cholest-7-ene-4alpha-carboxylate + 2 Ferricytochrome b5 + H2O (R05734, EC 1.14.18.9)
* Choline + Oxygen + 2 Reduced ferredoxin + 2 H+ <=> Betaine aldehyde hydrate + H2O + 2 Oxidized ferredoxin (R05739, EC 1.14.15.7)
* Linoleate + 2 Ferrocytochrome b5 + Oxygen + 2 H+ <=> Crepenynate + 2 Ferricytochrome b5 + 2 H2O (R05740, EC 1.14.19.39)
* 7-O-Methylluteone + NADPH + H+ + Oxygen <=> Dihydrofurano derivative + NADP+ + H2O (R05741, EC 1.14.99.34)
* Reduced rubredoxin + Superoxide + 2 H+ <=> Oxidized rubredoxin + Hydrogen peroxide (R05743, EC 1.15.1.2)
* Phosphonic acid + NAD+ + H2O <=> Orthophosphate + NADH + H+ (R05746, EC 1.20.1.1)
* Arsenite + H2O + 2 Oxidized azurin <=> Arsenate ion + 2 Reduced azurin + 2 H+ (R05751, EC 1.20.9.1)
* Sirohydrochlorin + Cobalt ion <=> Cobalt-sirohydrochlorin + 2 H+ (R05807, EC 4.99.1.3)
* Cobalt-precorrin 6 + NADH + H+ <=> Cobalt-dihydro-precorrin 6 + NAD+ (R05812, EC 1.3.1.106)
* 2-Keto-D-gluconic acid + NADP+ <=> 2,5-Didehydro-D-gluconate + NADPH + H+ (R05823, EC 1.1.1.274)
* 10-Deoxysarpagine + NADP+ <=> Vellosimine + NADPH + H+ (R05827, EC 1.1.1.273)
* Xylitol + NAD+ <=> L-Xylulose + NADH + H+ (R05831, EC 1.1.1.15)
* 3alpha,12alpha-Dihydroxy-5beta-chol-6-enoate + 2 H+ <=> Deoxycholic acid (R05836)
* O-Phospho-4-hydroxy-L-threonine + NAD+ <=> 3-Amino-2-oxopropyl phosphate + NADH + H+ + CO2 (R05837, EC 1.1.1.262)
* Phenanthrene + NADH + H+ + Oxygen <=> (+)-cis-3,4-Dihydrophenanthrene-3,4-diol + NAD+ (R05843, EC 1.13.11.-)
* Dialdehyde + H+ <=> 4,21-Dehydrocorynantheine aldehyde + H2O (R05845)
* Cathenamine + NADPH + H+ <=> Ajmalicine + NADP+ (R05847)
* Cathenamine + NADPH + H+ <=> Tetrahydroalstonine + NADP+ (R05848)
* Ajmalicine + [Reduced NADPH---hemoprotein reductase] + Oxygen <=> Serpentine + [Oxidized NADPH---hemoprotein reductase] + 2 H2O + 2 H+ (R05849, EC 1.14.14.-)
* Tabersonine + NADPH + H+ + Oxygen <=> Lochnericine + NADP+ + H2O (R05866)
* 19-epi-Cathenamine + NADPH + H+ <=> 19-epi-Ajmalicine + NADP+ (R05874)
* 2 Reduced [2Fe-2S] ferredoxin + NAD+ + H+ <=> 2 Oxidized [2Fe-2S] ferredoxin + NADH (R05875, EC 1.18.1.3, 1.18.1.7)
* 1,2-Dihydrovomilenine + NADP+ <=> Vomilenine + NADPH + H+ (R05878, EC 1.5.1.32)
* 17-O-Acetylnorajmaline + NADP+ <=> 1,2-Dihydrovomilenine + NADPH + H+ (R05879, EC 1.3.1.73)
* 1-Hydroxy-2-methyl-2-butenyl 4-diphosphate + 2 Reduced ferredoxin + 2 H+ <=> Isopentenyl diphosphate + 2 Oxidized ferredoxin + H2O (R05884, EC 1.17.7.4)
* 16-Hydroxytabersonine + S-Adenosyl-L-methionine <=> 16-Methoxytabersonine + S-Adenosyl-L-homocysteine + H+ (R05885, EC 2.1.1.94)
* 5-Hydroxyisourate + H+ + H2O <=> (R)(-)-Allantoin + CO2 (R06063)
* 5-Hydroxyisourate + H+ + H2O <=> (S)-Allantoin + CO2 (R06064)
* (+)-trans-Carveol + NAD+ <=> (+)-(S)-Carvone + NADH + H+ (R06117, EC 1.1.1.275)
* L-Serine + NADP+ <=> 2-Aminomalonate semialdehyde + NADPH + H+ (R06126, EC 1.1.1.276)
* 3beta-Hydroxy-5beta-pregnane-20-one + NADP+ <=> 5beta-Pregnane-3,20-dione + NADPH + H+ (R06166, EC 1.1.1.277)
* (R,R)-Tartaric acid + NAD+ <=> 2-Hydroxy-3-oxosuccinate + NADH + H+ (R06180, EC 1.1.1.93)
* 2 trans,trans-Farnesyl diphosphate + NADPH + H+ <=> Squalene + 2 Diphosphate + NADP+ (R06223, EC 2.5.1.21)
* D-Urobilinogen + 2 H+ <=> I-Urobilinogen (R06256)
* I-Urobilinogen + 4 H+ <=> L-Urobilinogen (R06257)
* Magnesium protoporphyrin monomethyl ester + NADPH + H+ + Oxygen <=> 13(1)-Hydroxy-magnesium-protoporphyrin IX 13-monomethyl ester + NADP+ + H2O (R06265, EC 1.14.13.81)
* 13(1)-Hydroxy-magnesium-protoporphyrin IX 13-monomethyl ester + NADPH + H+ + Oxygen <=> 13(1)-Oxo-magnesium-protoporphyrin IX 13-monomethyl ester + NADP+ + 2 H2O (R06266, EC 1.14.13.81)
* 13(1)-Oxo-magnesium-protoporphyrin IX 13-monomethyl ester + NADPH + H+ + Oxygen <=> Divinylprotochlorophyllide + NADP+ + 2 H2O (R06267, EC 1.14.13.81)
* Divinylprotochlorophyllide + 2 H+ <=> Protochlorophyllide (R06271)
* Divinyl chlorophyllide a + NADPH + H+ <=> Chlorophyllide + NADP+ (R06272, EC 1.3.1.75)
* Divinyl chlorophyllide a + NADP+ <=> Divinylprotochlorophyllide + NADPH + H+ (R06286, EC 1.3.1.33)
* 2 Mycothiol + NAD+ <=> Mycothione + NADH + H+ (R06289, EC 1.8.1.15)
* 2 Mycothiol + NADP+ <=> Mycothione + NADPH + H+ (R06290, EC 1.8.1.15)
* Abietal + H2O + NAD+ <=> Abietate + NADH + 2 H+ (R06357, EC 1.2.1.74)
* Perillyl aldehyde + H2O + NAD+ <=> Perillic acid + NADH + H+ (R06366, EC 1.2.1.3)
* (1R,2R,4R)-Dihydrocarveol + NAD+ <=> (1R,4R)-Dihydrocarvone + NADH + H+ (R06376, EC 1.1.1.296)
* (1R,2R,4S)-Iso-dihydrocarveol + NAD+ <=> (1R,4S)-Iso-dihydrocarvone + NADH + H+ (R06377, EC 1.1.1.296)
* (1R,2S,4R)-Neo-dihydrocarveol + NAD+ <=> (1R,4R)-Dihydrocarvone + NADH + H+ (R06378, EC 1.1.1.296)
* (1R,2S,4S)-Neoiso-dihydrocarveol + NAD+ <=> (1R,4S)-Iso-dihydrocarvone + NADH + H+ (R06379, EC 1.1.1.296)
* (1S,2S,4R)-Iso-dihydrocarveol + NAD+ <=> (1S,4R)-Iso-dihydrocarvone + NADH + H+ (R06382, EC 1.1.1.296)
* (1S,2S,4S)-Dihydrocarveol + NAD+ <=> (1S,4S)-Dihydrocarvone + NADH + H+ (R06383, EC 1.1.1.296)
* (1S,2R,4R)-Neoiso-dihydrocarveol + NAD+ <=> (1S,4R)-Iso-dihydrocarvone + NADH + H+ (R06384, EC 1.1.1.296)
* (1S,2R,4S)-Neo-dihydrocarveol + NAD+ <=> (1S,4S)-Dihydrocarvone + NADH + H+ (R06385, EC 1.1.1.296)
* (1R,4R)-Dihydrocarvone + NADPH + Oxygen + H+ <=> (4R,7R)-4-Isopropenyl-7-methyl-2-oxo-oxepanone + NADP+ + H2O (R06386, EC 1.14.13.105)
* (1R,4S)-Iso-dihydrocarvone + NADPH + Oxygen + H+ <=> (4S,7R)-4-Isopropenyl-7-methyl-2-oxo-oxepanone + NADP+ + H2O (R06387, EC 1.14.13.105)
* (1S,4R)-Iso-dihydrocarvone + NADPH + Oxygen + H+ <=> (3S,6R)-6-Isopropenyl-3-methyl-2-oxo-oxepanone + NADP+ + H2O (R06388, EC 1.14.13.105)
* (1S,4S)-Dihydrocarvone + NADPH + Oxygen + H+ <=> (3S,6S)-6-Isopropenyl-3-methyl-2-oxo-oxepanone + NADP+ + H2O (R06389, EC 1.14.13.105)
* (R)-Limonene + NADH + Oxygen + H+ <=> Limonene-1,2-epoxide + NAD+ + H2O (R06398, EC 1.14.13.107)
* Limonene-1,2-diol + NAD+ <=> (1S,4R)-1-Hydroxy-2-oxolimonene + NADH + H+ (R06399, EC 1.1.1.297)
* (1S,4R)-1-Hydroxy-2-oxolimonene + NADPH + Oxygen + H+ <=> (4R)-7-Hydroxy-4-isopropenyl-7-methyl-2-oxo-oxepanone + NADP+ + H2O (R06400, EC 1.14.13.105)
* alpha-Pinene + Oxygen + 2 H+ + 2 e- <=> Pinocarveol + H2O (R06404, EC 1.14.-.-)
* Pinocarveol <=> Pinocarvone + H+ (R06405, EC 1.1.-.-)
* alpha-Pinene + NADH + H+ + Oxygen <=> alpha-Pinene-oxide + NAD+ + H2O (R06406, EC 1.14.13.-)
* (Z)-2-Methyl-5-isopropylhexa-2,5-dienal + NAD+ + H2O <=> cis-2-Methyl-5-isopropylhexa-2,5-dienoic acid + NADH + H+ (R06407, EC 1.2.1.-)
* trans-2-Methyl-5-isopropylhexa-2,5-dienal + NAD+ + H2O <=> trans-2-Methyl-5-isopropylhexa-2,5-dienoic acid + NADH + H+ (R06408, EC 1.2.1.-)
* 3-Hydroxy-2,6-dimethyl-5-methylene-heptanoyl-CoA + NAD+ <=> 2,6-Dimethyl-5-methylene-3-oxo-heptanoyl-CoA + NADH + H+ (R06413, EC 1.1.-.-)
* (-)-Isopiperitenone + NADPH + H+ <=> (+)-cis-Isopulegone + NADP+ (R06417, EC 1.3.1.82)
* Pulegone + NADPH + H+ <=> (-)-Menthone + NADP+ (R06419, EC 1.3.1.81)
* Pulegone + NADPH + H+ <=> (+)-Isomenthone + NADP+ (R06420, EC 1.3.1.81)
* dTDP-4-oxo-2,6-dideoxy-L-mannose + NADPH + H+ <=> dTDP-L-olivose + NADP+ (R06434)
* dTDP-3-methyl-4-oxo-2,6-dideoxy-L-allose + NADPH + H+ <=> dTDP-L-mycarose + NADP+ (R06436, EC 1.1.1.-)
* dTDP-6-deoxy-D-allose + NAD+ <=> dTDP-4-oxo-6-deoxy-D-allose + NADH + H+ (R06438, EC 1.1.1.364)
* dTDP-3-amino-3,6-dideoxy-D-glucose + 2 S-Adenosyl-L-methionine <=> dTDP-D-mycaminose + 2 S-Adenosyl-L-homocysteine + 2 H+ (R06439, EC 2.1.1.235)
* 5 Methylmalonyl-CoA + 2 Malonyl-CoA + (2S)-Ethylmalonyl-CoA + 7 NADPH + 7 H+ <=> 8 CoA + Tylactone + 8 CO2 + 3 H2O + 7 NADP+ (R06448)
* 5-O-beta-D-Mycaminosyltylactone + 2 NADPH + 2 Oxygen + 2 H+ <=> 20-Oxo-5-O-beta-mycaminosyltylactone + 2 NADP+ + 3 H2O (R06449)
* Malonyl-CoA + 6 Methylmalonyl-CoA + 6 NADPH + 6 H+ <=> 8,8a-Deoxyoleandolide + 7 CoA + 7 CO2 + H2O + 6 NADP+ (R06453)
* 8,8a-Deoxyoleandolide + 2 NADPH + 2 H+ + 2 Oxygen <=> Oleandolide + 2 NADP+ + 3 H2O (R06454)
* 5 (S)-Methylmalonyl-CoA + Malonyl-CoA + 5 NADPH + 5 H+ <=> 10-Deoxymethynolide + 6 CoA + 6 CO2 + 5 NADP+ + 2 H2O (R06458, EC 2.3.1.239)
* 6 (S)-Methylmalonyl-CoA + Malonyl-CoA + 5 NADPH + 5 H+ <=> Narbonolide + 7 CoA + 7 CO2 + 5 NADP+ + 2 H2O (R06459, EC 2.3.1.240)
* 10-Deoxymethymycin + 2 Reduced ferredoxin + Oxygen + 2 H+ <=> Neomethymycin + 2 Oxidized ferredoxin + H2O (R06462, EC 1.14.15.33)
* 10-Deoxymethymycin + 2 Reduced ferredoxin + Oxygen + 2 H+ <=> Methymycin + 2 Oxidized ferredoxin + H2O (R06463, EC 1.14.15.33)
